CTAG2 (Homo sapiens): relations recorded in Comparative Toxicogenomics Database
This database curates links between chemicals and genes. Its gene-to-gene pairs are inferred by rule, often only because both genes are linked to the same chemical, so the cited papers may not show a direct effect.

CTAG2 is affected by 5-aza-2'-deoxycytidine [PMID 18240144, 19401350]; CGP 52608 [PMID 28238834]; benzo[a]pyrene [PMID 27901495]; bisphenol A [PMID 31601247].
CTAG2 is in a complex with RORA.